Organism: Homo sapiens

Steps, following the curated links (steps without a link are placed after those that make their inputs):

(1) Phosphorylation of abacavir
Inputs: abacavir + AMP
Outputs: xenobiotic + Ade-Rib
Location: cytosol
Catalyst: adenosine phosphotransferase, phosphotransferase activity, alcohol group as acceptor (EC 2.7.1)
Cytosolic adenosine phosphotransferase catalyzes the reaction of abacavir and AMP to form abacavir monophosphate and adenosine (Faletto et al. 1997). This enzymatic activity has been purified from human placenta and is distinct from known human kinases (Garvey and Krenitsky 1992) but has not been associated with a known human gene.
Where:
  abacavir = abacavir [Guide to Pharmacology:11152]
  xenobiotic = abacavir monophosphate [PubChem Compound:469588]
  Ade-Rib = adenosine
References, PMID: 9145876, 1605627
Followed by: step 2

(2) Deamination of abacavir monophosphate to form carbovir monophosphate
Inputs: xenobiotic + H2O
Outputs: xenobiotic + xenobiotic
Location: cytosol
Catalyst: ADAL:Zn, N6-methyl-AMP deaminase activity
Cytosolic ADAL (Adenosine DeAminase-Like) catalyzes the reaction of abacavir monophosphate and water to form carbovir monophosphate and cyclopropylamine. The active form of the enzyme is a protein monomer complexed with a zinc ion (Murakami et al. 2011).
Where:
  ADAL:Zn = complex of MAPDA, Zn2+
References, PMID: 21755941
Followed by: step 4

(3) Conversion of carbovir to carbovir monophosphate
Inputs: carbovir + IMP
Outputs: xenobiotic + Ino
Location: cytosol
Catalyst: NT5C2 tetramer, nucleoside phosphotransferase activity (EC 2.7.1.77)
NT5C2 catalyzes the reaction of carbovir and IMP to form carbovir monophosphate and inosine (Johnson and Fridland 1989; Miller et al. 1992). The enzyme was originally identified as a high-Km soluble 5'-nucleotidase most active on IMP and GMP (Spychala et al. 1988). Its active form is a tetramer (Wallden et al. 2007).
Where:
  carbovir = carbovir [PubChem Compound:135403630]
  Ino = inosine
  NT5C2 tetramer = complex of 4 NT5C2, 4 Mg2+
References, PMID: 2848805, 2549385, 17405878, 1383219
Followed by: step 4

(4) Phosphorylation of carbovir monophosphate
Inputs: xenobiotic + ATP
Outputs: xenobiotic + ADP
Location: cytosol
Catalyst: unknown kinase, nucleoside monophosphate kinase activity (EC 2.7.4.4)
Cytosolic GUK1 (guanylate kinase 1) catalyzes the reaction of carbovir monophosphate and ATP to form carbovir diphosphate and ADP. The activity of human GUK1 is inferred from that of the corresponding pig protein (Miller et al. 1992).
References, PMID: 1383219
Followed by: step 5

(5) Phosphorylation of carbovir diphosphate
Inputs: xenobiotic + ATP
Outputs: xenobiotic + ADP
Location: cytosol
Catalyst: PCK1, nucleoside diphosphate kinase activity (EC 2.7.4.6)
Cytosolic PCK1 (phosphoenolpyruvate carboxykinase 1) catalyzes the reaction of carbovir diphosphate and ATP to form carbovir triphosphate and ADP. The activity of human PCK1 and relative inactivity of human nucleoside diphosphate kinase are inferred from the properties of the purified rat and bovine enzymes in vitro (Miller et al. 1992). Carbovir triphosphate is the active metabolite that inhibits HIV infection by acting both as a competitive inhibitor of the natural deoxynucleoside triphosphates at the reverse transcriptase and as a DNA chain terminator following incorporation of the inhibitor into viral DNA (Faletto et al. 1997).
References, PMID: 9145876, 1383219

(6) Glucuronidation of abacavir
Inputs: UDP-GlcA + abacavir
Outputs: xenobiotic + UDP
Location: cytosol
Catalyst: UDPGT [endoplasmic reticulum membrane], glucuronosyltransferase activity (EC 2.4.1.17)
A member of the UDPGT (UDP-glucuronosyltransferase) enzyme family is thought to catalyze the reaction of abacavir and UDP-glucuronate to form UDP and abacavir-5'-glucuronate, one of the major forms in which abacavir is excreted from the body (McDowell et al. 1999; Ravitch and Moseley 2001). The specific UDPGT family enzyme family member or members that catalyze this reaction have not been identified.
Where:
  UDP-GlcA = UDP-alpha-D-glucuronate(3-)
References, PMID: 11678376, 10582871
Follows, from another pathway: abacavir [extracellular] => abacavir [cytosol]

(7) Oxidation of abacavir to abacavir 5'-carboxylate
Inputs: abacavir + 2 NAD
Outputs: 2 NADH + xenobiotic + 2 H+
Location: cytosol
Catalyst: ADH1A:2Zn2+ dimer, alcohol dehydrogenase (NAD+) activity (EC 1.1.1.1)
Cytosolic ADH alpha dimer catalyzes the reaction of abacavir and NAD to form abacavir 5'-carboxylate and NADH + H+. Abacavir 5'-carboxylate is one of the major forms in which abacavir is excreted from the body. Studies with purified enzymes in vitro indicate that only the alpha isoform of ADH has this activity. These studies also suggest that the reaction proceeds in two steps via an unstable aldehyde intermediate (Walsh et al. 2002). Whether conversion of the aldehyde to the carboxylate is spontaneous or also catalyzed by ADH has not been established.
Where:
  ADH1A:2Zn2+ dimer = complex of 2 ADH1A, 4 Zn2+
References, PMID: 12399160
Follows, from another pathway: abacavir [extracellular] => abacavir [cytosol]

Genes (4): ADH1A, MAPDA, NT5C2, PCK1

Pathway: Abacavir metabolism
Reactome R-HSA-2161541; GO: xenobiotic metabolic process (GO:0006805)

Part of: Abacavir ADME

Abacavir activation proceeds steps of phosphorylation, deamination to yield carbovir monophosphate, and phosphorylation of the latter compound to yield the triphosphate. In addition, abacavir can be conjugated with glucuronide or oxidized to its 5'-carboxylate derivative, the two major forms in which it is excreted from the body (Yuen et al. 2008).
References, PMID: 18479171